aluminum citrate
Homo sapiens, Comparative Toxicogenomics Database, MeSH C455846

Aluminum citrate results in decreased expression of mRNA:
- SLC7A11 (PMID 16443240)

Aluminum citrate results in decreased expression of protein:
- SLC7A11 (PMID 16443240)

Interactions in context:
- aluminum citrate inhibits the reaction [Asbestos, Serpentine results in increased expression of MYC mRNA] (PMID 11198217)
- SLC7A11 protein results in increased uptake of aluminum citrate (PMID 16443240)
